Regulog: RpiR - Lactobacillaceae
Species: Lactobacillaceae
Database: RegPrecise 3
Biological process: Sugar utilization
Regulator family: RpiR
Regulator type: Transcription factor
Regulation mode: repressor
Genomes: Lactobacillus acidophilus NCFM (4 genes); Lactobacillus casei ATCC 334 (3 genes); Lactobacillus salivarius subsp. salivarius UCC118 (3 genes); Lactobacillus helveticus DPC 4571 (1 genes)
Most common sites: TGAAATTAATTTTCA, TGAAAATTAATTTCA, TGAAATATAATTTCA, TGAAATTATATTTCA, AGAAATTAATTTTCA, TGAAAATTAATTTCT

Regulated gene orthologs, most conserved first:
- rpiR (Predicted sugar utilization transcriptional regulator, RpiR family): 4 of 4 genomes (LBA1172, LSEI_2316, LSL_1438, lhv_1519)
- rpiA (Ribose 5-phosphate isomerase (EC 5.3.1.6)): 3 of 4 genomes (LBA1174, LSEI_2315, LSL_1439)
- COG0673 (oxidoreductase, Gfo/Idh/MocA family): 3 of 4 genomes (LBA1175, LSEI_2314, LSL_1440)
